EC 2.1.1.171: 16S rRNA (guanine966-N2)-methyltransferase (BRENDA)
Reaction: S-adenosyl-L-methionine + guanine966 in 16S rRNA = S-adenosyl-L-homocysteine + N2-methylguanine966 in 16S rRNA
Class: Transferases > Transferring one-carbon groups > Methyltransferases
Synonyms: 16S rRNA-specific methyltransferases m2GMT, m2G966 methyltransferase, RNA:(guanine-N2) methyltransferase RsmD, RsmD, RsmD-like methyltransferase, Rv2966c, Rv2966c protein, small rRNA methyltransferase, yhhF

Lesnyak, D.V.; Osipiuk, J.; Skarina, T.; Sergiev, P.V.; Bogdanov, A.A.; Edwards, A.; Savchenko, A.; Joachimiak, A.; Dontsova, O.A. Methyltransferase that modifies guanine 966 of the 16 S rRNA: functional identification and tertiary structure (2007), J. Biol. Chem., 282, 5880-5887.
Organisms: Escherichia coli
Protein: rsmD (P0ADX9)
Reaction and mechanism: S-adenosyl-L-methionine + guanine966 in 16S rRNA = S-adenosyl-L-homocysteine + N2-methylguanine966 in 16S rRNA (proposed model of rRNA/RsmD interactions in the active site)
Natural substrates and products: S-adenosyl-L-methionine + guanine966 in 16S rRNA -> S-adenosyl-L-homocysteine + N2-methylguanine966 in 16S rRNA
Substrates and products: S-adenosyl-L-methionine + guanine966 in 16S rRNA -> S-adenosyl-L-homocysteine + N2-methylguanine966 in 16S rRNA (RsmD protein efficiently methylates guanine966 of the assembled 30S subunits (purified from yhhF knock-out strain in vitro) in vitro in the presence of AdoMet. Protein-free 16 S rRNA was not a substrate for RsmD. The methylation is specific for guanine966 of 16S rRNA)
Cofactors: S-adenosyl-L-methionine
Function: malfunction (disruption of the yhhF gene by kanamycin resistance marker leads to a loss of modification at guanine966. Doubling of strain JW3430 carrying the inactive rsmD gene is essentially the same as that of the parental Escherichia coli strain BW25141)
Crystal structure: vapor diffusion method in hanging drops, structure determined and refined to 2.05 A
Names used: m2G966 methyltransferase; RsmD; yhhF

Sergiev, P.V.; Bogdanov, A.A.; Dontsova, O.A. Ribosomal RNA guanine-(N2)-methyltransferases and their targets (2007), Nucleic Acids Res., 35, 2295-2301.
Organisms: Escherichia coli
Protein: rsmD (P0ADX9)
Natural substrates and products: S-adenosyl-L-methionine + guanine966 in 16S rRNA -> S-adenosyl-L-homocysteine + N2-methylguanine966 in 16S rRNA
Substrates and products: S-adenosyl-L-methionine + guanine966 in 16S rRNA -> S-adenosyl-L-homocysteine + N2-methylguanine966 in 16S rRNA (RsmD methyltransferase utilizes assembled small subunits or its late assembly intermediates as a substrate. It is likely that the latter class of proteins uses the decoding cleft of the small subunit as the binding site)
Names used: RsmD; yhhF

Bujnicki, J.M. Rychlewski. L.: RNA:(guanine-N2) methyltransferases RsmC/RsmD and their homologs revisited--bioinformatic analysis and prediction of the active site based on the uncharacterized Mj0882 protein structure (2002), BMC Bioinformatics, 3, 10.
Organisms: Escherichia coli
Protein: rsmD (P0ADX9)
Subunits: dimer (based on a comprehensive bioinformatic analysis of m2G methyltransferases it is inferred that the prokaryotic RsmC and RsmD methyltransferases are pseudodimers. The C-terminal catalytic domain is closely related to the structurally characterized Mj0882 protein, while the N-terminal domain lacks the cofactor-binding and catalytic side-chains)
Names used: RNA:(guanine-N2) methyltransferase RsmD

Weitzmann, C.; Tumminia, S.J.; Boublik, M.; Ofengand, J. A paradigm for local conformational control of function in the ribosome: binding of ribosomal protein S19 to Escherichia coli 16S rRNA in the presence of 57 is required for methylation of m2G966 and blocks methylation of m C967 by their respective methyltransferases (1991), Nucleic Acids Res., 19, 7089-7095.
Organisms: Escherichia coli
Protein: rsmD (P0ADX9)
Natural substrates and products: S-adenosyl-L-methionine + guanine966 in 16S rRNA -> S-adenosyl-L-homocysteine + N2-methylguanine966 in 16S rRNA (the enzyme uses unmethylated 30S subunits as a substrate, but not free unmethylated 16S rRNA. Binding of ribosomal proteins S7, S9, and S19 to unmodified 16S rRNA individually and in all possible combinations shows that S7 plus S19 are sufficient to block methylation by the m5C967 methyltransferase, while simultaneously inducing methylation by the m2G966 methyltransferase. A purified complex containing stoichiometric amounts of proteins S7, S9, and S19 bound to 16S rRNA is isolated and shown to possess the same methylation properties as 30S subunits, that is, the ability to be methylated by the m2G966 methyltransferase but not by the m5C967 methyltransferase. Since binding of S19 requires prior binding of S7, which has no effect on methylation when bound alone, the switch in methylase specificity is attributed solely to the presence of RNA-bound S19. Single-omission reconstitution of 30S subunits deficient in S19 results in particles that could not be efficiently methylated by either enzyme. Thus while binding of S19 is both necessary and sufficient to convert 16S rRNA into a substrate of the m2G966 methyltransferase, binding of either S19 alone or some other protein or combination of proteins to the 16S rRNA can abolish activity of the m5C967 methyltransferase. Binding of S19 to 16S rRNA is known to cause local conformational changes in the 960-975 stem-loop structure surrounding the two methylated nucleotides)
Cofactors: S-adenosyl-L-methionine
Names used: 16S rRNA-specific methyltransferases m2GMT; m2G966 methyltransferase

Kumar, A.; Saigal, K.; Malhotra, K.; Sinha, K.M.; Taneja, B. Structural and functional characterization of Rv2966c protein reveals an RsmD-like methyltransferase from Mycobacterium tuberculosis and the role of its N-terminal domain in target recognition (2011), J. Biol. Chem., 286, 19652-19661.
Organisms: Mycobacterium tuberculosis
Protein: MT3044 (P95128) (gene rv2966c)
Substrates and products: the N-terminal domain of Rv2966c is important for binding not only RNA but also DNA substrates, binding of protein to DNA is much stronger than it is to RNA; S-adenosyl-L-methionine + guanine966 in 16S rRNA -> S-adenosyl-L-homocysteine + N2-methylguanine966 in 16S rRNA (recombinant Rv2966c can methylate G966 of 16S rRNA in vitro); S-adenosyl-L-methionine + guanine966 in 30S rRNA -> S-adenosyl-L-homocysteine + N2-methylguanine966 in 30S rRNA (recombinant Rv2966c can use 30S ribosomes purified from rsmD-deleted Escherichia coli as substrate)
Cofactors: S-adenosyl-L-methionine (binding structure, overview)
Function: evolution (structural similarities with other methyltransferases are limited to the core S-adenosyl-L-methionine domain but not the target recognition domain); malfunction (truncated constructs of Rv2966c lacking the N-terminal 18- or 23-amino acid residues and the mutant protein 3RM do not show any significant binding to either DNA or RNA nor any m2G966 methyltransferase activity); the N-terminal hairpin is a minimalist functional domain that helps Rv2966c in target recognition
Subunits: protein Rv2966c shows a two-domain structure with a short hairpin domain at the N-terminus and a C-terminal domain with the S-adenosylmethionine-methyltransferase-fold. The N-terminal hairpin is a minimalist functional domain that helps Rv2966c in target recognition. In contrast to the variable substrate binding domain, the C-terminal domain is a highly conserved structure consisting of the classical S-adenosyl-L-methionine-methyltransferase-fold found in several S-adenosyl-L-methionine-dependent methyltransferases. It consists of a central eight-stranded beta-sheet flanked by alpha-helices on both sides, the first five strands of the beta-sheet are parallel to each other and encompass the S-adenosyl-L-methionine binding site toward their C terminus end, whereas the remaining strands of the beta-sheet are antiparallel. The N-terminus of Rv2966c is the target recognition region that helps in binding to nucleic acids
pH optimum: 7.5 (assay at)
Temperature optimum: 37 °C (assay at)
Crystal structure: purified recombinant Rv2966c, hanging drop vapour diffusion method, mixing of 0.004 ml of 17 mg/ml Rv2966c in 10 mM potassium phosphate buffer, pH 7.4, 5 mM EDTA, 10% v/v glycerol, 0.1% v/v 2-mercaptoethanol, 50 mM NaCl, 0.1 mM S-adenosyl-L-methionine, with 0.002 ml of reservoir solution containing 100 mM Tris-HCl, pH 7.4, 3.0 M potassium acetate at 24 °C, 2-3 days, X-ray diffraction structure determination and analysis at 1.9 A resolution, molecular replacement
Cloning: gene rsmD, complementation of rsmD-deleted Escherichia coli KL16DELTArsmD cells, expression of Rv2966c with His10-Smt3 fusion at the N-terminus from plasmid pMTase1 in Escherichia coli strain BL21 (DE3)
Purification: recombinant Rv2966c with His10-Smt3 fusion at the N-terminus from Escherichia coli strain BL21 (DE3) by nickel affinity and anion exchange chromatography
Names used: m2G966 methyltransferase; RsmD-like methyltransferase; Rv2966c; Rv2966c protein

Sergeeva, O.V.; Prokhorova, I.V.; Ordabaev, Y.; Tsvetkov, P.O.; Sergiev, P.V.; Bogdanov, A.A.; Makarov, A.A.; Dontsova, O.A. Properties of small rRNA methyltransferase RsmD: mutational and kinetic study (2012), RNA, 18, 1178-1185.
Organisms: Escherichia coli
Natural substrates and products: S-adenosyl-L-methionine + guanine966 in 16S rRNA -> S-adenosyl-L-homocysteine + N2-methylguanine966 in 16S rRNA; S-adenosyl-L-methionine + guanine966 in 30S rRNA -> S-adenosyl-L-homocysteine + N2-methylguanine966 in 30S rRNA (RsmD acts late in the assembly process and is able to modify a completely assembled 30S subunit)
Substrates and products: RsmD possesses superior binding properties toward the unmodified 30S subunit but is unable to bind a 30S subunit modified at G966; S-adenosyl-L-methionine + guanine966 in 16S rRNA -> S-adenosyl-L-homocysteine + N2-methylguanine966 in 16S rRNA (RsmD recognize a single target nucleotide G966 of the 16S rRNA, substrate specificity, overview); S-adenosyl-L-methionine + guanine966 in 30S rRNA -> S-adenosyl-L-homocysteine + N2-methylguanine966 in 30S rRNA (RsmD-30S rRNA complex formation an structure, overview)
Cofactors: sinefungin is an unreactive S-adenosyl-L-methionine analogue; S-adenosyl-L-methionine
KM: RsmD methyltransferase kinetics, multiple turnover reaction, overview
Function: RsmD is unusual in its ability to withstand multiple amino acid substitutions of the active site. Such efficiency of RsmD may be useful to complete the modification of a 30S subunit ahead of the 30S subunit's involvement in translation
Variants: D58A (site-directed mutagenesis, the mutant shows increased Km toward the 30S subunit by two orders of magnitude with only a marginal effect on kcat compared to the wild-type enzyme. The mutation decreases the enthalpic contribution to SAM binding, paralleled by an increase in the entropic contribution); D58A/P128A/P129A (site-directed mutagenesis, the mutant shows increased Km toward the 30S subunit by two orders of magnitude with only a marginal effect on kcat compared to the wild-type enzyme); F130S (site-directed mutagenesis); knockout of the rsmD gene and complementation by point mutants, except for mutant P128A/P129A/F130S, overview; P128A/P129A (site-directed mutagenesis, the mutation decreases the enthalpic contribution to SAM binding, paralleled by an increase in the entropic contribution,); P128A/P129A/F130S (site-directed mutagenesis, inactive mutant)
Cloning: gene rsmD, expression of N-terminally His6-tagged RsmD
Names used: RsmD; small rRNA methyltransferase

Arora, S.; Bhamidimarri, S.P.; Weber, M.H.; Varshney, U. Role of the ribosomal P-site elements of m2G966, m5C967, and the S9 C-terminal tail in maintenance of the reading frame during translational elongation in Escherichia coli (2013), J. Bacteriol., 195, 3524-3530.
Organisms: Escherichia coli, Escherichia coli BW25113
Natural substrates and products: S-adenosyl-L-methionine + guanine966 in 16S rRNA -> S-adenosyl-L-homocysteine + N2-methylguanine966 in 16S rRNA [Escherichia coli, Escherichia coli BW25113]
Function: malfunction (enzyme deletion has a subtle effect on maintenance of the reading frame) [Escherichia coli]
Names used: RsmD [Escherichia coli]

Arora, S.; Bhamidimarri, S.P.; Bhattacharyya, M.; Govindan, A.; Weber, M.H.; Vishveshwara, S.; Varshney, U. Distinctive contributions of the ribosomal P-site elements m2G966, m5C967 and the C-terminal tail of the S9 protein in the fidelity of initiation of translation in Escherichia coli (2013), Nucleic Acids Res., 41, 4963-4975.
Organisms: Escherichia coli
Natural substrates and products: S-adenosyl-L-methionine + guanine966 in 16S rRNA -> S-adenosyl-L-homocysteine + N2-methylguanine966 in 16S rRNA
Function: malfunction (enzyme deficiency increases initiation of translation from codons AUA, CAC and CAU (2 to 3.6fold))
Names used: RsmD